CoproporphyrinogenIII (cpd02083) in ModelSEED biochemistry

formula C36H40N4O8, charge -4, mass 656.0; SMILES Cc1c2[nH]c(c1CCC(=O)[O-])Cc1[nH]c(c(CCC(=O)[O-])c1C)Cc1[nH]c(c(CCC(=O)[O-])c1C)Cc1[nH]c(c(C)c1CCC(=O)[O-])C2; InChIKey NIUVHXTXUXOFEB-UHFFFAOYSA-J

Synonyms: 3,8,13,17-tetramethyl-5,10,15,20,22,24-hexahydroporphyrin-2,7,12,18-tetrapropanoate; Coproporphyrinogen III; coproporphyrinogen III

KEGG C03263; MetaCyc COPROPORPHYRINOGEN_III; ChEBI 57309; BiGG cpppg3

Formed in:
- 4 H+ + UroporphyrinogenIII => 4 CO2 + CoproporphyrinogenIII (rxn02288, EC 4.1.1.37)
- CoproporphyrinogenIII [inside] <=> CoproporphyrinogenIII [outside] (rxn33815)
- 6 NADPH + Coproporphyrin III => 6 NADP + CoproporphyrinogenIII (rxn35387)
- H2O [inside] + ATP [inside] + CoproporphyrinogenIII [inside] => ADP [inside] + Phosphate [inside] + H+ [inside] + CoproporphyrinogenIII [outside] (rxn56141)
Consumed in:
- O2 + 2 H+ + CoproporphyrinogenIII => 2 H2O + 2 CO2 + ProtoporphyrinogenIX (rxn02303, EC 1.3.3.3)
- 2 S-Adenosyl-L-methionine + CoproporphyrinogenIII <=> 2 CO2 + 2 L-Methionine + ProtoporphyrinogenIX + 2 5'-Deoxyadenosine (rxn04704, EC 1.3.98.3, 1.3.99.22)
- CoproporphyrinogenIII + A <=> 6 H+ + Coproporphyrin III + AH2 (rxn06613)
- CoproporphyrinogenIII + 3 A <=> Coproporphyrin III + 3 AH2 (rxn11593)
- 2 O2 + 2 H+ + CoproporphyrinogenIII => 2 CO2 + 2 H2O2 + ProtoporphyrinogenIX (rxn12220)
- 2 NADPH + 2 S-Adenosyl-L-methionine + CoproporphyrinogenIII + 2 ferrodoxin (oxidized form 4:2) <=> 2 NADP + 2 CO2 + 2 L-Methionine + 2 H+ + ProtoporphyrinogenIX + 2 5'-Deoxyadenosine + 2 ferrodoxin (reduced form 4:2) (rxn13682)
- O2 + CoproporphyrinogenIII => 2 CO2 + ProtoporphyrinogenIX (rxn30977)
- S-Adenosyl-L-methionine + CoproporphyrinogenIII <=> 2 CO2 + L-Methionine + H+ + ProtoporphyrinogenIX + 5'-Deoxyadenosine (rxn31515)
- 3 O2 + CoproporphyrinogenIII <=> 3 H2O2 + Coproporphyrin III (rxn47796, EC 1.3.3.15)
- 3 H2O2 + CoproporphyrinogenIII <=> 6 H2O + Coproporphyrin III (rxn59475)